An enzyme

[Reaction]
- D-glucose 6-phosphate + NADP+ = 6-phospho-D-glucono-1,5-lactone + NADPH + H+

[Reactions in KEGG]
- D-Glucose 6-phosphate + NADP+ <=> D-Glucono-1,5-lactone 6-phosphate + NADPH + H+ (R00835)
- beta-D-Glucose 6-phosphate + NADP+ <=> D-Glucono-1,5-lactone 6-phosphate + NADPH + H+ (R02736)

[Substrates]
- D-glucose 6-phosphate; NADP+

[Products]
- 6-phospho-D-glucono-1,5-lactone; NADPH; H+

[Pathways]
- Pentose phosphate pathway (map00030)
- Glutathione metabolism (map00480)
- Metabolic pathways (map01100)
- Biosynthesis of secondary metabolites (map01110)
- Microbial metabolism in diverse environments (map01120)

This enzyme is glucose-6-phosphate dehydrogenase (NADP+).
EC 1.1.1.49
Class: Oxidoreductases > Acting on the CH-OH group of donors > With NAD+ or NADP+ as acceptor
Systematic name: D-glucose-6-phosphate:NADP+ 1-oxidoreductase
Also called: NADP-glucose-6-phosphate dehydrogenase; Zwischenferment; D-glucose 6-phosphate dehydrogenase; glucose 6-phosphate dehydrogenase (NADP); NADP-dependent glucose 6-phosphate dehydrogenase; 6-phosphoglucose dehydrogenase; Entner-Doudoroff enzyme; glucose-6-phosphate 1-dehydrogenase; G6PDH; GPD; glucose-6-phosphate dehydrogenase

[Comment]
- The enzyme catalyses a step of the pentose phosphate pathway. The enzyme is specific for NADP+. cf. EC 1.1.1.363, glucose-6-phosphate dehydrogenase [NAD(P)+] and EC 1.1.1.388, glucose-6-phosphate dehydrogenase (NAD+).

[Orthologs]
- glucose-6-phosphate 1-dehydrogenase (G6PD, zwf, K00036): human G6PD; budding yeast ZWF1; Arabidopsis G6PD4, G6PD3, G6PD5, G6PD2, G6PD1, G6PD6; E. coli zwf

[History]
- EC 1.1.1.49 created 1961, modified 2013, modified 2015

[References]
- Engel HJ et al. Protein structure and enzymatic activity. II. Purification and properties of a crystalline glucose-6-phosphate dehydrogenase from Candida utilis. Biochim Biophys Acta 191:509-16 (1969) PMID:5363983
- GLASER L and BROWN DH. Purification and properties of d-glucose-6-phosphate dehydrogenase. J Biol Chem 216:67-79 (1955) PMID:13252007
- JULIAN GR et al. The enzymes of mammary gland. II. The preparation of glucose 6-phosphate dehydrogenase. J Biol Chem 236:754-8 (1961) PMID:13790996
- NOLTMANN EA et al. Glucose 6-phosphate dehydrogenase (Zwischenferment). I. Isolation of the crystalline enzyme from yeast. J Biol Chem 236:1225-30 (1961) PMID:13729473
- Miclet E et al. NMR spectroscopic analysis of the first two steps of the pentose-phosphate pathway elucidates the role of 6-phosphogluconolactonase. J Biol Chem 276:34840-6 (2001) PMID:11457850
- Olavarria K et al. The cofactor preference of glucose-6-phosphate dehydrogenase from Escherichia coli--modeling the physiological production of reduced cofactors. FEBS J 279:2296-309 (2012) PMID:22519976
- Hansen T et al. Glucose-6-phosphate dehydrogenase from the hyperthermophilic bacterium Thermotoga maritima: expression of the g6pd gene and characterization of an extremely thermophilic enzyme. FEMS Microbiol Lett 216:249-53 (2002) PMID:12435510
- Ibraheem O et al. Purification and properties of glucose 6-phosphate dehydrogenase from Aspergillus aculeatus. J Biochem Mol Biol 38:584-90 (2005) PMID:16202239
- Iyer RB et al. Cloning, expression, and characterization of the gsdA gene encoding thermophilic glucose-6-phosphate dehydrogenase from Aquifex aeolicus. Extremophiles 6:283-9 (2002) PMID:12215813
- Cho SW and Joshi JG. Characterization of glucose-6-phosphate dehydrogenase isozymes from human and pig brain. Neuroscience 38:819-28 (1990) PMID:2270145
